microRNA: hsa-miR-30c-5p
Species: Homo sapiens
Database: miRTarBase
Content: experimentally tested microRNA to target interactions; genes are those of the organism named

Repressed targets with strong evidence (45):
- DNMT1 (DNA methyltransferase 1): Luciferase reporter assay, Western blot; PMID 28222434
- PAK1 (p21 (RAC1) activated kinase 1): Luciferase reporter assay, qRT-PCR, Western blot; PMID 25781190
- SOCS3 (suppressor of cytokine signaling 3): ELISA, Luciferase reporter assay, qRT-PCR, Western blot; PMID 26707189
- ACSL1 (acyl-CoA synthetase long chain family member 1): Luciferase reporter assay, Western blotting, qRT-PCR; PMID 32143184
- CCND2 (cyclin D2): Luciferase reporter assay, Western blot (site UGUAAACAUCCUACACUCUCAGC); PMID 23318178
- FOXO3 (forkhead box O3): In situ hybridization, Luciferase reporter assay, Northern blot, qRT-PCR, Western blot; PMID 26080425
- MTTP (microsomal triglyceride transfer protein): Luciferase reporter assay (site UCUGAGAGCACAGCGUUUACA, UCUGAGAACACAGCGUUUACA); PMID 24007526
- CCN2 (cellular communication network factor 2): Immunocytochemistry, Immunohistochemistry, In situ hybridization, Luciferase reporter assay, qRT-PCR, Western blot; PMID 26775556
- TGIF2 (TGFB induced factor homeobox 2): qRT-PCR, Western blot; PMID 23469762
- FANCF (FA complementation group F): PAR-CLIP, luciferasereporterassay, westernblotting, qrt-pcr (site AAUAUAGAAUA); PMID 31511498
- SERPINE1 (serpin family E member 1): Luciferase reporter assay (site ttttggagtgtaggtgacttgtttact, ttttggagtgtaggtgacttatgtccg); Luciferase reporter assay, qRT-PCR, Western blot (site TTTTGGAGTGTAGGTGACTTGTTTACT, TTTTGGAGTGTAGGTGACTACAAATGT); PMID 21175428, 27819307
- DLL4 (delta like canonical Notch ligand 4): In situ hybridization, Luciferase reporter assay, qRT-PCR, Western blot; In situ hybridization, Luciferase reporter assay, qRT-PCR, Western blot (site ACCUUCCUUCUGCAUUGUUUACA); PMID 23086751, 33861889
- IER2 (immediate early response 2): Luciferase reporter assay, qRT-PCR, Western blot; PMID 26101708
- RARB (retinoic acid receptor beta): qRT-PCR, Western blot, Luciferase reporter assay; PMID 24623846
- TWF1 (twinfilin actin binding protein 1): Luciferase reporter assay; PMID 23224145
- CASP3 (caspase 3): Luciferase reporter assay, Microarray, Northern blot, qRT-PCR, Western blot; PMID 22964638
- SMAD1 (SMAD family member 1): Luciferase reporter assay, Western blot (site gcaagaacccuuucaguuuacau); PMID 22253433
- REV1 (REV1 DNA directed polymerase): , Immunofluorescence, Immunohistochemistry (IHC), Immunoprecipitaion (IP), In situ hybridization, in vitro cullelar assays, Luciferase reporter assay, qRT-PCR, Western blotting (site NAME); PMID 31511498
- TP53 (tumor protein p53): Luciferase reporter assay, qRT-PCR, Western blot; Flow, GFP reporter assay, Immunoblot, Next Generation Sequencing (NGS), Northern blot, qRT-PCR, Western blot; PMID 24029422, 28330939
- F8 (coagulation factor VIII): Luciferase reporter assay, Western blotting, Immunofluorescence, qRT-PCR, ELISA; PMID 31785023
- SNAI2 (snail family transcriptional repressor 2): Luciferase reporter assay (site GUGACGCAAUCAAUGUUUACUCG, GUGACGCAAUCAAUCG); PMID 24112779
- IDH1 (isocitrate dehydrogenase (NADP(+)) 1): qRT-PCR, Western blot; PMID 24623846
- RFX6 (regulatory factor X6): Luciferase reporter assay, qRT-PCR, Western blot; PMID 24623846
- SNAI1 (snail family transcriptional repressor 1): Luciferase reporter assay, qRT-PCR, Western blot (site CCUGGGAGGAAGAUGUUUACA); Luciferase reporter assay, Western blot (site AAGAUGUUUACA, AAGAGTGGGCAC); PMID 21633953, 28222434
- FASN (fatty acid synthase): Immunoprecipitaion, qRT-PCR, Western blot; PMID 28088781
- CAMK2D (calcium/calmodulin dependent protein kinase II delta): Luciferase reporter assay, qRT-PCR, Western blot; PMID 27199283
- EIF2S1 (eukaryotic translation initiation factor 2 subunit alpha): Luciferase reporter assay (site uuuuucuuuugauuuuguuuacu, uuuuuucuuuugauuuuguuuacu); PMID 26898246
- UBE2I (ubiquitin conjugating enzyme E2 I): Luciferase reporter assay, qRT-PCR, Western blot (site GGTTTGGCAAGAACTTGTTTACA, GTTTAGAGTAAATAAACTGTTTATA); PMID 19223510
- HNRNPA2B1 (heterogeneous nuclear ribonucleoprotein A2/B1): Luciferase reporter assay, Western blotting, qRT-PCR (site AAAUACUUGGUGUAAUGUUUACA); PMID 36259156
- BCL9 (BCL9 transcription coactivator): Immunofluorescence, Immunohistochemistry, In situ hybridization, Luciferase reporter assay, qRT-PCR, Western blot, LacZ reporter assay (site GCACCGUUCUCUGUAUGUUUACG, GCACCGUUCUCUGUA-------G); PMID 24599134
- MCL1 (MCL1 apoptosis regulator, BCL2 family member): Luciferase reporter assay, Western blot; PMID 27032651
- BECN1 (beclin 1): Luciferase reporter assay, qRT-PCR, Western blot (site 5'AUAUUAAACAGUACAUGUUUACA3'); PMID 26209295
- RASAL2 (RAS protein activator like 2): Luciferase reporter assay; PMID 25547110
- MTA1 (metastasis associated 1): Luciferase reporter assay, qRT-PCR, Western blot (site UGUCGUUUUUAGCUUUGUCUUUACUU, UGUCGUUUUUAGCUUUGUCAAAUCUU); qRT-PCR, Western blot; Immunohistochemistry, Luciferase reporter assay, qRT-PCR, Western blot (site UGUAAACAUCCUACA); PMID 22139444, 24595016, 23988701
- IL11 (interleukin 11): Immunofluorescence, Luciferase reporter assay, Western blot, qRT-PCR; PMID 23340433
- HDAC4 (histone deacetylase 4): qRT-PCR, Western blot; PMID 23469762
- JAK1 (Janus kinase 1): Luciferase reporter assay (site ACUCUAUAUGCACUUUGUUUACU, ACUCUAUAUGCACUUUAGGGUCU); PMID 26826240
- CDC42 (cell division cycle 42): Luciferase reporter assay, qRT-PCR, Western blot; PMID 25781190
- DDIT4 (DNA damage inducible transcript 4): Microarray, qRT-PCR, Western blot (site ucuuccaucuagaacuguuuaca); PMID 23144934
- BCL2L11 (BCL2 like 11): Luciferase reporter assay, Western blotting, qRT-PCR; PMID 34017383
- VIM (vimentin): Luciferase reporter assay (site caagauuuagaaaaaaguuuaca, uuuacaacauaaucuaguuuaca); PMID 23224145
- NCOR2 (nuclear receptor corepressor 2): qRT-PCR, Western blot; PMID 24623846
- HSPA4 (heat shock protein family A (Hsp70) member 4): Luciferase reporter assay, qRT-PCR (site ACATTTGTAAAATGACATAGTT); PMID 22842562
- RUNX2 (RUNX family transcription factor 2): Microarray, qRT-PCR, Luciferase reporter assay; Luciferase reporter assay, Western blotting, qRT-PCR (site uuUUAGA-UGU–GUGUUUACu); PMID 23316327, 37125614
- NOTCH1 (notch receptor 1): Immunoblot, Immunoprecipitaion, Luciferase reporter assay, qRT-PCR; Luciferase reporter assay, qRT-PCR, Western blot (site AUAAAAUAGAGUGUAGUUUACAG, AUAAAAUAGAGUGUATUTUCCAG); PMID 23974200, 24029422

Weak evidence from CLASH, PMID 23622248 (193):
ABCE1, ABI2, AGO1, AGPAT5, AIFM1, ALDH5A1, APLN, ARCN1, ARF1, ARF3, ARFGAP1, ARHGAP44, ARHGEF12, ATP6V1C1, B3GNT5, BCCIP, BIRC5, BLMH, BLOC1S4, C1QBP, CADPS2, CAMKV, CAPZA1, CBY1, CCDC117,
CDH1, CELSR3, CEP152, CFL2, CHD1, CKAP4, CPOX, CSDE1, CSF1, CSNK1E, CTSC, DDB1, DDOST, DHX8, DIS3, DLC1, DNAJB14, DPYSL2, E2F3, ECT2, EED, EEF1A1, EIF2A, EIF2S3, ELOVL4,
EP300, ERI1, ERLIN1, ERLIN2, ESYT1, ETS1, FEM1B, GAPVD1, GDI2, GOLM2, GTF3C3, GZF1, HERC4, HMG20A, HMGA1, HMGN2, HMGXB4, HNRNPC, HNRNPDL, HNRNPK, HNRNPU, HPRT1, HSP90AA1, HSPH1, HUS1,
IKZF4, INPP5F, IPO9, JUP, KCTD3, KLC2, KLHL15, KLHL42, KMT2D, KREMEN1, LACTB2, LIMA1, LIN9, LLPH, LYRM2, MAP2K1, MARK4, MATR3, MED1, MED13, MGAT2, MGLL, MRPL38, MRPS16, MT-ND6,
MTCH2, MTDH, MTPAP, MXI1, NEDD9, NFE2L1, NFYB, NLE1, NSMCE3, NUDT11, OGA, OTP, OTUD7A, PAM, PARVG, PFN1, PHAF1, PKM, PLCB1, PNKD, POLQ, POM121, POU2F1, PPM1H, PPP1R12A,
PRCP, PRKAB2, PTAR1, PTBP3, RAB18, RAC1, RAPGEFL1, RASA1, RBM14, RBM3, RETREG3, REXO2, RNF34, RNPS1, RPL27A, RPL32, RPL39, RPS12, RPS27A, RPS3, RRM2, RTN4, SCD5, SCN11A, SDE2,
SDF2L1, SEM1, SEMA6A, SENP3, SIAH2, SLC25A12, SLC25A38, SLC39A1, SLC9D1, SMARCE1, SNAPC4, SNRNP40, SNX2, SOX4, STARD5, STARD7, SUN2, SUZ12, TBL1XR1, TKT, TM9SF3, TMEM120B, TMEM14EP, TNRC6A, TRA2A,
TRA2B, TTC19, UBE2D2, UBE2NL, UBE3C, UBXN1, UQCRC1, USP37, UTP15, UXT, WDR5, YTHDC2, ZNF146, ZNF506, ZNF668, ZNF687, ZNF780B, ZNF829

Weak evidence from HITS-CLIP, PMID 19536157 (5):
LRRC3C, MOGAT1, MRO, SHROOM3, SLFN5

Weak evidence from HITS-CLIP, PMID 22473208 (148):
ATM PLEKHO2 B4GALT1 SH3PXD2A MIA3 AZIN1 JADE3 CBX3 SAMTOR NFAT5 SRSF7 CSNK1G1 STAU1 MYBL2 SLC4A7 ZMYND8 MARCHF6 PCMTD2 KDM3A STRIP1 MSANTD4 DCTN4 PCDH10 EPB41 SP4
MZT1 KLF10 EPG5 UBXN4 AVL9 TAOK1 PPP1R2 GALNT1 GXYLT1 BTBD7 VPS41 RUBCNL CEP350 VAPA GCSAM NRBP1 CFDP1 LRRC8D SLC38A7 NDEL1 LIN7C ZFAND5 GOLGA1 ZNF200 LPCAT1
LMBR1L KPNA6 FBXO45 ZSCAN29 ASB3 RNF122 PPARGC1B ENTPD1 GLCE TNFRSF10B S100PBP RAD23B GNAI2 SETD3 MIER3 TANK MLXIP STX12 PRDM1 TRAPPC14 TBC1D10B HIC2 CDC37L1 ZBTB39 RNF135
DYNLT3 LIN28B PPTC7 RPA2 FUCA1 MTR CPEB4 SOX12 LHFPL2 RASGRP3 GAB1 ARID3A TPRG1L IL21R ANKRA2 TENT4B MAST3 GCLC LCP1 PTP4A1 RNF138 LDLR FAM91A1 TXNDC5 DHX40
SH3GL1 CDC7 SEC24A IKZF2 C8orf76 OTUD4 ENPP4 FANCL BTBD1 UBN1 ZNRF1 PICALM VCF1 CLCC1 PREPL NAP1L1 WDFY2 REV3L PIK3C2B ZCRB1 GOLGA8B PAWR TAF4B SLC35C1 IL1A
ZNF507 SACS PER2 AFF4 PHTF2 RNF220 JOSD1 CREG1 PCGF5 MIB1 IREB2 IFNAR2 PLXNA1 PNMA1 EDC3 KLHDC10 SBF1 TRIM23 DBF4 IER5 IQCB1 IP6K3 JDP2

Weak evidence from HITS-CLIP, PMID 23313552 (8):
ADAM9 APLP2 ATP2A2 CCDC71L CREM PRKAR1A STX16 TMED2

Weak evidence from HITS-CLIP, PMID 23824327 (6):
- MED29 (mediator complex subunit 29)
- BAHD1 (bromo adjacent homology domain containing 1)
- SERPINC1 (serpin family C member 1)
- STRN (striatin)
- MARCHF4 (membrane associated ring-CH-type finger 4)
- PLSCR1 (phospholipid scramblase 1)

Weak evidence from HITS-CLIP, PMID 27418678 (2):
GPR75-ASB3, ACTC1

Weak evidence from HITS-CLIP, PMID 28735896 (1):
DPY19L3

Weak evidence from Immunohistochemistry, Microarray, qRT-PCR, PMID 20926598 (1):
- MUC17 (mucin 17, cell surface associated)

Weak evidence from PAR-CLIP, PMID 20371350 (13):
- ADO (2-aminoethanethiol dioxygenase)
- B4GALT5 (beta-1,4-galactosyltransferase 5)
- BLTP3A (bridge-like lipid transfer protein family member 3A)
- CBX2 (chromobox 2)
- LCLAT1 (lysocardiolipin acyltransferase 1)
- MTF2 (metal response element binding transcription factor 2)
- MYLIP (myosin regulatory light chain interacting protein)
- NDUFA12 (NADH:ubiquinone oxidoreductase subunit A12)
- OPHN1 (oligophrenin 1)
- PEG10 (paternally expressed 10)
- QRFPR (pyroglutamylated RFamide peptide receptor)
- SCML2 (Scm polycomb group protein like 2)
- ST3GAL5 (ST3 beta-galactoside alpha-2,3-sialyltransferase 5)

Weak evidence from PAR-CLIP, PMID 21572407 (34):
CD2AP, DCUN1D1, ELOVL5, FAM8A1, FOXA1, FOXG1, FOXN2, FRS2, FYCO1, GTF2E2, KBTBD6, KIF11, LCOR, LIFR, LRRC8B, MFAP3, NAPG, PBRM1, PDCD10, PGM3, PPP3CB, RAB10, RAP1B, SAE1, SIKE1,
SIX4, SLC35G2, SOBP, SRPRA, TBPL1, VPS33A, XPO1, ZNF460, ZNF543

Weak evidence from PAR-CLIP, PMID 22012620 (5):
CXCL11, HABP4, DDAH1, FAM81B, SKIDA1

Weak evidence from PAR-CLIP, PMID 22100165 (9):
- CHST15 (carbohydrate sulfotransferase 15)
- GNA13 (G protein subunit alpha 13)
- N4BP2 (NEDD4 binding protein 2)
- NCOA3 (nuclear receptor coactivator 3)
- PGGT1B (protein geranylgeranyltransferase type I subunit beta)
- ROCK2 (Rho associated coiled-coil containing protein kinase 2)
- SEC61A2 (SEC61 translocon subunit alpha 2)
- TGFA (transforming growth factor alpha)
- TSPYL1 (TSPY like 1)

Weak evidence from PAR-CLIP, PMID 22291592 (3):
IFNE, MKRN3, SETD5

Weak evidence from PAR-CLIP, PMID 23446348 (5):
- TOMM5 (translocase of outer mitochondrial membrane 5)
- GIGYF1 (GRB10 interacting GYF protein 1)
- TFDP1 (transcription factor Dp-1)
- PGPEP1 (pyroglutamyl-peptidase I)
- ZNF264 (zinc finger protein 264)

Weak evidence from PAR-CLIP, PMID 23592263 (23):
- MARCKSL1 (MARCKS like 1)
- AKIRIN1 (akirin 1)
- PPP1R15B (protein phosphatase 1 regulatory subunit 15B)
- ZXDB (zinc finger X-linked duplicated B)
- MAPK8 (mitogen-activated protein kinase 8)
- LARP1 (La ribonucleoprotein 1, translational regulator)
- ARPP19 (cAMP regulated phosphoprotein 19)
- PPP2R1B (protein phosphatase 2 scaffold subunit Abeta)
- VASH1 (vasohibin 1)
- FYTTD1 (forty-two-three domain containing 1)
- POLR3E (RNA polymerase III subunit E)
- ALG9 (ALG9 alpha-1,2-mannosyltransferase)
- SLC7A5 (solute carrier family 7 member 5)
- EML4 (EMAP like 4)
- SFXN1 (sideroflexin 1)
- HHIPL1 (HHIP like 1)
- ADPRHL1 (ADP-ribosylhydrolase like 1)
- H6PD (hexose-6-phosphate dehydrogenase/glucose 1-dehydrogenase)
- ZDHHC20 (zDHHC palmitoyltransferase 20)
- CCNF (cyclin F)
- LYPLAL1 (lysophospholipase like 1)
- PHF13 (PHD finger protein 13)
- NACC2 (NACC family member 2)

Weak evidence from PAR-CLIP, PMID 24398324 (5):
BAG4, CAND1, KIF5B, MTRNR2L10, PSMD7

Weak evidence from PAR-CLIP, PMID 26701625 (6):
- CELF1 (CUGBP Elav-like family member 1)
- JADE2 (jade family PHD finger 2)
- KCTD5 (potassium channel tetramerization domain containing 5)
- UBE2D3 (ubiquitin conjugating enzyme E2 D3)
- WDR82 (WD repeat domain 82)
- ZFP36L1 (ZFP36 like 1 zinc finger CCCH-type)

Weak evidence from PAR-CLIP, PMID 27292025 (3):
PLAGL2, RIF1, ZMPSTE24

Weak evidence from TRAP, PMID 24510096 (2):
- ZEB2 (zinc finger E-box binding homeobox 2)
- MYC (MYC proto-oncogene, bHLH transcription factor)

Weak evidence from qRT-PCR, PMID 23418453 (7):
- ITGA4 (integrin subunit alpha 4)
- CUL2 (cullin 2)
- ARHGEF6 (Rac/Cdc42 guanine nucleotide exchange factor 6)
- NEDD4 (NEDD4 E3 ubiquitin protein ligase)
- SOCS1 (suppressor of cytokine signaling 1)
- PIK3R2 (phosphoinositide-3-kinase regulatory subunit 2)
- ITGB3 (integrin subunit beta 3)

Weak evidence from qRT-PCR, PMID 26115089 (1):
- MED23 (mediator complex subunit 23)
